Automatic matches of the figure's words to Homo sapiens gene names (unchecked): CASP12, CASP9, CASP3, APAF1, ATF6, BAX, TRAF2, BCL2

Caption: Wnt/ signalling pathway shows calcium at different compartments as in cytoplasm (Ca_in) presented by orange colour, outside of cell (Ca_Out) by Violet colour, in ER by Blue colour and in mitochondria (Ca_M) by Green colour, respectively
Paper: Petri Net modelling approach for analysing the behaviour of  Wnt/    ‐catenin  and  Wnt/  Ca2+  signalling pathways in arrhythmogenic right ventricular cardiomyopathy. Nazia Azim, et al. IET Syst Biol. 2020 Dec;14(6):350-367. PMC8687399, F7
Pathway figure: Petri Net modelling approach for analysing the behaviour of  Wnt/    ‐catenin  and  Wnt/  Ca2+  signalling pathways in arrhythmogenic right ventricular cardiomyopathy
